Galanin receptor subtypes (GalR1, GalR2, and GalR3) and their major intracellular signaling cascades in the CNS
Galanin Receptors in the Central Nervous System: Exploring Ligand Interactions, Signal Transduction, and Potential Clinical Implications. Anna Owczarek, et al. Molecules. 2026 Mar;31(5). PMC12985574, F2

Galanin receptor subtypes (GalR1, GalR2, and GalR3) and their major intracellular signaling cascades in the CNS. Activation of GalR1 and GalR3, which are primarily coupled to Gi/Go proteins, results in inhibition of adenylyl cyclase (AC), reduced formation of cyclic adenosine monophosphate (cAMP) from adenosine triphosphate (ATP), and membrane hyperpolarization due to activation of potassium (K+) channels. GalR2 can interact with Gq/11, Gi and Go proteins, leading to activation of phospholipase C (PLC), which hydrolyzes phosphatidylinositol 4,5-bisphosphate (PIP2) into inositol 1,4,5-trisphosphate (IP3) and diacylglycerol (DAG). IP3 induces an increase in intracellular calcium ion (Ca2+) concentration, whereas DAG activates protein kinase C (PKC). All galanin receptor subtypes may also engage the mitogen-activated protein kinase (MAPK) signaling pathway (Based on: Iismaa and Shine 1999 [32]). Structures of galanin receptors were obtained from the Protein Data Bank and AlphaFold Database (PDB ID: 7XBD; DOI: 10.2210/pdb7XBD/pdb; PDB ID: 7XJJ; DOI: 10.2210/pdb7XJJ/pdb; the GALR3 model was obtained from the AlphaFold DB computed structure). Created with BioRender.com

Text mining of the figure suggests these Homo sapiens genes: GALR1, GALR2, GALR3
